tricaprylin
Mus musculus, Comparative Toxicogenomics Database, MeSH C003637

Effects on cell and tissue processes:
- [Fluorescein-5-isothiocyanate co-treated with tricaprylin] results in increased dendritic cell migration, in Lymph Nodes (PMID 36870414)
